SRC (SRC proto-oncogene, non-receptor tyrosine kinase) (part 1 of 3)
Homo sapiens, CollecTRI2

Regulator class: candidate transcription cofactor
Content: signed links from curated resources and from text mining of abstracts (ExTRI2); counts in brackets are statements of an increase or a decrease

Activated targets (645):
- ABCA1: ExTRI2; PMID 15774904
- ABCB1: ExTRI2 (8 up, 2 down); PMID 20540746, 31113938, 29107111, 32171300, 23290777, 24239173, 20628400, 32087256 and 3 more
- ABCC2 (ATP binding cassette subfamily C member 2): ExTRI2; PMID 22057277
- ABL1: ExTRI2 (6 up, 0 down); PMID 10500097, 11847100, 23146907, 22199356, 17533370, 16076903
- ABL2: ExTRI2 (2 up, 0 down); PMID 23146907, 27358479
- ACAT1: ExTRI2 (4 up, 0 down); PMID 12538624, 18971559, 16157345, 33412331
- ACER2: ExTRI2; PMID 24708996
- ACP1: ExTRI2; PMID 10452533, 19088431
- ACTA1: ExTRI2 (5 up, 2 down); PMID 26696895, 29137389, 33072223, 27181267, 19116914, 32179077
- ACTA2: ExTRI2 (2 up, 0 down); PMID 32120837
- ACTG2: ExTRI2; PMID 24641355
- ADAM10: ExTRI2 (2 up, 0 down); PMID 31370093, 31365784
- ADAM15 (ADAM metallopeptidase domain 15): ExTRI2; PMID 19487280, 13679040, 15263807
- ADAM17: ExTRI2 (22 up, 1 down); PMID 23868980, 20871631, 26919242, 26815118, 25371038, 37085481, 29215702, 23349873 and 3 more
- ADAM22: ExTRI2; PMID 23810013
- ADAM28: ExTRI2 (3 up, 0 down); PMID 24007880, 29882245
- ADCY5: ExTRI2; PMID 23142605
- ADCYAP1: ExTRI2; PMID 16339032
- ADRB2: ExTRI2; PMID 25077552, 11602178, 11278940, 17200117
- AFAP1L2: ExTRI2 (2 up, 0 down); PMID 21084565, 34471060
- AFP: ExTRI2; PMID 16638134
- AGR2: ExTRI2; PMID 35600368
- AKT1: ExTRI2 (141 up, 4 down); PMID 24903382, 36193255, 29787750, 21910008, 18180305, 32730654, 19747164, 19376806 and 135 more
- AKT2: ExTRI2 (2 up, 0 down); PMID 24565443, 15492213
- ALB (albumin): ExTRI2; PMID 19027754
- ALDH1A1: ExTRI2 (4 up, 0 down); PMID 24676703, 30013043, 28179359
- ALDOB: ExTRI2; PMID 16891307
- ALOX15 (arachidonate 15-lipoxygenase): ExTRI2; PMID 28011194, 21878628
- ALOX5: ExTRI2; PMID 14569062, 12111389
- ANG: ExTRI2; PMID 21148814
- ANXA2: ExTRI2 (3 up, 0 down); PMID 20817051, 22957061, 19587120, 36758484, 27821486, 26716413, 1386804, 30050103
- APOA5: ExTRI2; PMID 16891307
- APOC3: ExTRI2 (2 up, 0 down); PMID 16891307
- APOE (apolipoprotein E): ExTRI2 (2 up, 0 down); PMID 19713443
- APP: ExTRI2; PMID 12645527
- AR: ExTRI2 (13 up, 0 down); PMID 18623111, 25199764, 17108144, 15923603, 18687691, 23389878, 11713275, 28671964 and 7 more
- ARAF: ExTRI2; PMID 9020159
- ARC: ExTRI2 (2 up, 0 down); PMID 11880195, 14969744
- AREG: ExTRI2 (3 up, 0 down); PMID 24520077, 15615697, 23851501
- ARHGAP1: ExTRI2; PMID 18573916
- ARHGAP42 (Rho GTPase activating protein 42): ExTRI2; PMID 28584191
- ARHGEF12: ExTRI2; PMID 21572419
- ARHGEF2: ExTRI2 (5 up, 0 down); PMID 31420453, 10681520
- ARHGEF5: ExTRI2; PMID 21525037
- ARHGEF7: ExTRI2; PMID 37762659
- ASAH1: ExTRI2; PMID 21493710
- ASAH2: ExTRI2; PMID 36630483
- ASXL1: ExTRI2; PMID 16606617
- ATF2: ExTRI2 (2 up, 0 down); PMID 18849464, 12110590
- BCAR1: ExTRI2 (16 up, 1 down); PMID 23825155, 26945908, 24121272, 28808245, 19447875, 16861698, 20430882, 9136985 and 35 more
- BCKDK: ExTRI2; PMID 32238881
- BCL2: ExTRI2 (14 up, 1 down); PMID 24096476, 35296653, 19738028, 22085699, 22300030, 21403387, 12518226, 23251750 and 11 more
- BCL2L1: ExTRI2 (14 up, 1 down); PMID 10775506, 10467412, 22589394, 27519412, 23726918, 11973652, 26474308, 21403387 and 7 more
- BDNF: ExTRI2 (6 up, 0 down); PMID 25892444, 35490723, 33665818, 28178976
- BIRC2: ExTRI2; PMID 29769618
- BIRC3: ExTRI2; PMID 29769618
- BLK: ExTRI2; PMID 8195169
- BMAL1 (basic helix-loop-helix ARNT like 1): ExTRI2; PMID 26841172
- BMI1 (BMI1 proto-oncogene, polycomb ring finger): ExTRI2 (3 up, 0 down); PMID 28179359
- BMX: ExTRI2 (4 up, 0 down); PMID 17823122, 23716717, 16276002
- BTK: ExTRI2 (5 up, 0 down); PMID 8668162, 9391111, 7565679, 10201980
- CACNA1C: ExTRI2; PMID 23804206
- CAMK2G (calcium/calmodulin dependent protein kinase II gamma): ExTRI2; PMID 22592532
- CAPN2: ExTRI2; PMID 19632164, 35697802
- CARTPT: ExTRI2; PMID 22936273
- CASP9 (caspase 9): ExTRI2; PMID 29844931
- CAV1: ExTRI2 (20 up, 1 down); PMID 18332144, 24131997, 29462885, 23339737, 18507034, 34675187, 20720263, 30024792 and 18 more
- CAV2: ExTRI2 (3 up, 0 down); PMID 12091389, 16877561
- CBL: ExTRI2 (3 up, 1 down); PMID 27472394, 9682033, 11074000, 17094785, 11448952, 31120930, 10635328, 10861086
- CBLB: ExTRI2; PMID 32195020, 10022120
- CCL16: ExTRI2; PMID 22675300
- CCL2 (C-C motif chemokine ligand 2): ExTRI2 (13 up, 0 down); PMID 36854521, 22734719, 16221210, 22674286, 19736311, 20354174, 16186362, 20558542 and 3 more
- CCL21: ExTRI2; PMID 25772247
- CCL3: ExTRI2 (3 up, 0 down); PMID 24989845, 33025380
- CCL5 (C-C motif chemokine ligand 5): ExTRI2; PMID 21148814
- CCN2: ExTRI2 (30 up, 2 down); PMID 23108098, 16531982, 23609161, 25766369, 18314002, 38167009, 25858818, 36205057 and 11 more
- CCNA2: ExTRI2 (2 up, 0 down); PMID 12208509, 15737994, 25108485
- CCNB1: ExTRI2 (2 up, 0 down); PMID 25108485, 30965609
- CCND1: ExTRI2 (35 up, 3 down); PMID 12003786, 15923620, 34185441, 17344214, 18321550, 21163886, 12907754, 23615537 and 32 more
- CCND3: ExTRI2; PMID 22987484
- CCNE1 (cyclin E1): ExTRI2; PMID 25108485
- CCR1: ExTRI2; PMID 26322128
- CD274: ExTRI2; PMID 30940655, 34926717, 36056297
- CD38: ExTRI2; PMID 17656009
- CD44: ExTRI2 (6 up, 0 down); PMID 7507229, 38052369, 12730955, 34249415, 26007235
- CD47: ExTRI2; PMID 37541303
- CD69 (CD69 molecule): ExTRI2 (2 up, 0 down); PMID 7730364, 8370391
- CDC25C (cell division cycle 25C): ExTRI2 (2 up, 0 down); PMID 10681520, 25051199
- CDC42 (cell division cycle 42): ExTRI2 (11 up, 1 down); PMID 17369846, 15504743, 23119100, 14506284, 17135401, 29197552, 21798346, 25666508 and 3 more
- CDCP1: ExTRI2 (3 up, 1 down); PMID 32250342, 31843498, 25730905, 24055141, 21725358, 24939643
- CDH2: ExTRI2 (4 up, 0 down); PMID 24468059, 37870977, 30965609, 31312021, 16371504, 27671303
- CDH5: ExTRI2 (16 up, 8 down); PMID 32800831, 16909109, 34675187, 35955686, 27746675, 30955248, 28694388, 28561330 and 19 more
- CDK5: ExTRI2 (2 up, 0 down); PMID 31163256
- CDK6: ExTRI2 (2 up, 0 down); PMID 27323399, 16956907
- CDKN1A: ExTRI2 (24 up, 2 down); PMID 19372587, 15961274, 23424995, 22843228, 27131825, 23178160, 26056802, 10817756 and 12 more
- CDKN2A: ExTRI2; PMID 35126810
- CDKN2D: ExTRI2 (2 up, 0 down); PMID 16638134
- CEACAM20: ExTRI2; PMID 28659570
- CEBPB: ExTRI2 (2 up, 0 down); PMID 37047623, 24048742
- CFTR: ExTRI2 (4 up, 0 down); PMID 26062600, 8954955, 32386453
- CHIT1: ExTRI2; PMID 19415692
- CHKA: ExTRI2; PMID 21822308
- CHRNA7: ExTRI2; PMID 30914244, 27228072
- CIITA: ExTRI2; PMID 34563641
- CLCA1: ExTRI2; PMID 18586953
- CLCN3: ExTRI2; PMID 24611720
- CLDN1: ExTRI2 (4 up, 0 down); PMID 22941059, 36465132, 25562426, 36696800
- CLDN11: ExTRI2 (2 up, 0 down); PMID 28203706
- CLEC1B: ExTRI2; PMID 17339324
- CLOCK: ExTRI2 (2 up, 0 down); PMID 26841172, 20595783
- CLTA: ExTRI2; PMID 22675300
- CLTB: ExTRI2; PMID 22675300
- CNKSR1: ExTRI2; PMID 15845549
- CNR1 (cannabinoid receptor 1): ExTRI2; PMID 16046413
- CNTN1: ExTRI2; PMID 16530705
- CNTNAP1 (contactin associated protein 1): ExTRI2; PMID 8635462
- COL18A1: ExTRI2; PMID 24788652
- COL1A2: ExTRI2 (2 up, 0 down); PMID 24273653, 18438865
- COL4A1: ExTRI2; PMID 32746865
- COPS5: ExTRI2 (4 up, 0 down); PMID 21689417
- COX8A: ExTRI2 (5 up, 0 down); PMID 12615910, 16633924
- CREB1: ExTRI2 (7 up, 1 down); PMID 19602257, 12692900, 24306628, 33348808, 29422996, 14724579, 17272394
- CRK (CRK proto-oncogene, adaptor protein): ExTRI2; PMID 19138410
- CRKL: ExTRI2; PMID 26728244, 12665586, 22591714
- CRX: ExTRI2; PMID 10708567
- CSF1R: ExTRI2; PMID 18322228
- CSF2: ExTRI2 (2 up, 0 down); PMID 23548906, 8641339
- CSF3: ExTRI2; PMID 23548906
- CSN2: ExTRI2 (2 up, 1 down); PMID 12954634, 1508191, 1280164
- CTNNB1: ExTRI2 (16 up, 1 down); PMID 33503805, 7846766, 26058972, 34145039, 27693619, 18613032, 33238452, 23320038 and 11 more
- CTSB (cathepsin B): ExTRI2 (2 up, 0 down); PMID 32512068
- CTSK: ExTRI2; PMID 24111605
- CTTN: ExTRI2 (15 up, 1 down); PMID 25212831, 22252131, 17606906, 15383620, 25077552, 7526315, 16280362, 11360191 and 37 more
- CXCL1: ExTRI2; PMID 32658599
- CXCL10: ExTRI2; PMID 20351107
- CXCL12: ExTRI2 (3 up, 0 down); PMID 24739643, 15921680
- CXCL16: ExTRI2 (2 up, 0 down); PMID 15890643
- CXCL3: ExTRI2 (3 up, 0 down); PMID 37542037, 22349424, 8814263
- CXCL8 (C-X-C motif chemokine ligand 8): ExTRI2 (50 up, 0 down); PMID 25303742, 16611624, 16103072, 15143062, 17726017, 12794155, 17121804, 11739559 and 19 more
- CXCR1: ExTRI2; PMID 18025257
- CXCR2: ExTRI2; PMID 18025257
- CXCR4: ExTRI2 (6 up, 5 down); PMID 17699109, 21741415, 24646644, 28263313, 23023398, 17158356, 18941460
- CYBA: ExTRI2; PMID 25198009
- CYBB: ExTRI2 (2 up, 0 down); PMID 28978491, 29352205
- CYP11B2 (cytochrome P450 family 11 subfamily B member 2): ExTRI2; PMID 19158234
- CYP19A1: ExTRI2 (6 up, 0 down); PMID 19556341, 19800002, 18079323, 18310282, 32197950, 35043508, 33776932
- CYP1A1: ExTRI2 (4 up, 0 down); PMID 29545172, 33393179, 11133817
- CYP21A2 (cytochrome P450 family 21 subfamily A member 2): ExTRI2; PMID 11133817
- DAAM1: ExTRI2 (2 up, 0 down); PMID 31406243
- DAPP1 (dual adaptor of phosphotyrosine and 3-phosphoinositides 1): ExTRI2; PMID 15494510, 10880360
- DBI: ExTRI2; PMID 9208385
- DDR1: ExTRI2; PMID 16440311
- DDR2: ExTRI2 (3 up, 0 down); PMID 16186108, 11884411, 26390252
- DDX25 (DEAD-box helicase 25): ExTRI2; PMID 22331472
- DEFB103B: ExTRI2; PMID 19925780
- DEFB4A: ExTRI2 (3 up, 0 down); PMID 12063167, 16433908
- DEFB4B: ExTRI2; PMID 16433908
- DGKA: ExTRI2 (5 up, 0 down); PMID 17700527, 17898083, 15122338, 15773894
- DKK1: ExTRI2; PMID 35660741
- DLG4: ExTRI2 (2 up, 0 down); PMID 24981431, 36625203, 18721130
- DLL4 (delta like canonical Notch ligand 4): ExTRI2 (2 up, 0 down); PMID 31598898
- DMP1: ExTRI2; PMID 26393498
- DNM2: ExTRI2 (5 up, 0 down); PMID 21411625, 25582828, 37097149, 21996738, 15834155, 21705803
- DOCK8: ExTRI2; PMID 25428919
- DOK1: ExTRI2; PMID 28008588, 22252131
- DPP4 (dipeptidyl peptidase 4): ExTRI2; PMID 20299602
- DSG2: ExTRI2; PMID 29980799
- DSPP: ExTRI2; PMID 26393498
- E2F1: ExTRI2; PMID 22085699
- EDN1 (endothelin 1): ExTRI2 (6 up, 0 down); PMID 27102411, 19505428, 22073262, 36184060
- EFNB2: ExTRI2; PMID 33360522
- EFS: ExTRI2; PMID 8647432
- EGFR: ExTRI2 (210 up, 1 down); PMID 19628787, 25505586, 26918609, 18295415, 15075181, 15044318, 9444956, 17349623 and 188 more
- EGR1: ExTRI2 (11 up, 0 down); PMID 20053757, 30939252, 27748819, 14720220, 18571897, 22659570, 8497245, 8845164
- ELK1 (ETS transcription factor ELK1): ExTRI2; PMID 21678415
- ELOVL6: ExTRI2; PMID 22675300
- ENO1: ExTRI2 (3 up, 0 down); PMID 24841372, 9393757
- EPAS1: ExTRI2 (2 up, 0 down); PMID 19142027, 16289236
- EPB42: ExTRI2; PMID 26747779
- EPCAM: ExTRI2; PMID 34249415
- EPHA2 (EPH receptor A2): ExTRI2 (2 up, 0 down); PMID 21344481, 19948216, 28544567
- EPHA8 (EPH receptor A8): ExTRI2 (2 up, 0 down); PMID 11501180, 1380891, 9096689
- EPHB1: ExTRI2 (11 up, 0 down); PMID 26466383, 19602257, 12055094, 16624952, 18243549, 16973240, 9312182, 11681720 and 3 more
- EPHB2: ExTRI2 (7 up, 0 down); PMID 22992730, 18448311, 17106250, 15632168, 24503541, 33903122
- EPHB4: ExTRI2; PMID 33360522
- EPO: ExTRI2; PMID 9002952
- EPS15: ExTRI2; PMID 19632164
- EPS8 (EGFR pathway substrate 8, signaling adaptor): ExTRI2 (2 up, 0 down); PMID 19799886
- ERBB2: ExTRI2 (17 up, 1 down); PMID 10698518, 24771004, 31699826, 26536590, 26114632, 38058811, 22658320, 26985693 and 7 more
- ERBB3: ExTRI2 (3 up, 0 down); PMID 20193126, 31615015, 26934000
- ESM1: ExTRI2 (2 up, 0 down); PMID 37165911
- ESR1: ExTRI2 (16 up, 5 down); PMID 19602257, 17627304, 17170089, 20460377, 10960470, 21518137, 35181438, 15467744 and 10 more
- ESRRA (estrogen related receptor alpha): ExTRI2 (3 up, 0 down); PMID 35303882
- ETS1: ExTRI2 (3 up, 0 down); PMID 32435511, 21741415, 31118072, 25117710
- ETV4: ExTRI2; PMID 28373072
- F2R: ExTRI2; PMID 10224146
- F3: ExTRI2; PMID 21652710
- FBXL7: ExTRI2; PMID 32839549
- FBXO32: ExTRI2; PMID 30830277
- FCER1G: ExTRI2; PMID 9670039
- FCGR2B (Fc gamma receptor IIb): ExTRI2; PMID 12217398
- FER: ExTRI2; PMID 25867068, 31799727, 9742093
- FERMT2: ExTRI2; PMID 26037143
- FGF2: ExTRI2 (6 up, 0 down); PMID 20053757, 19358330, 33630057, 16286479
- FGF4: ExTRI2; PMID 15148312
- FGFR1: ExTRI2 (5 up, 0 down); PMID 22247553, 31690042, 17975556, 30250515, 18840094, 34440670, 7959586
- FHIT: ExTRI2 (2 up, 0 down); PMID 15007172, 17142325
- FHOD1: ExTRI2; PMID 16169515
- FLT1: ExTRI2 (3 up, 0 down); PMID 29728589, 19262480, 23918400
- FLT4: ExTRI2 (2 up, 0 down); PMID 20431062, 22965194
- FN1: ExTRI2 (22 up, 0 down); PMID 30926678, 25477471, 23718910, 18434385, 15833739, 17252537, 29137389, 18559349 and 11 more
- FOLH1: ExTRI2; PMID 27713116
- FOLR3: ExTRI2; PMID 15504743
- FOS: ExTRI2 (29 up, 2 down); PMID 2474755, 10849652, 12734937, 9774456, 15122339, 11934902, 8550628, 26318418 and 20 more
- FOSL1: ExTRI2; PMID 18096084, 14737115
- FOXA2: ExTRI2; PMID 30471152
- FOXD3 (forkhead box D3): ExTRI2; PMID 25108485
- FOXO1: ExTRI2; PMID 26061184, 35474595
- FXYD6: ExTRI2; PMID 24715268
- FYN: ExTRI2 (5 up, 1 down); PMID 36763244, 30978441, 32219444, 8195169, 1328986, 9109376
- G6PD: ExTRI2 (2 up, 0 down); PMID 19359662, 37491277
- GAB1: ExTRI2; PMID 19881549, 24480804
- GAB2: ExTRI2; PMID 21779479
- GADD45A: ExTRI2; PMID 16638134
- GBP1: ExTRI2; PMID 22162832
- GDI1: ExTRI2; PMID 26283020
- GIT1 (GIT ArfGAP 1): ExTRI2 (5 up, 0 down); PMID 14701758, 14523024, 27220359, 30559289, 30355914, 24764294
- GLB1: ExTRI2; PMID 35126810
- GNRH1 (gonadotropin releasing hormone 1): ExTRI2 (3 up, 0 down); PMID 17003259, 11861527
- GPLD1: ExTRI2 (10 up, 0 down); PMID 10323682, 10198345, 16214133, 21331729, 22472346, 12697812
- GPNMB (glycoprotein nmb): ExTRI2; PMID 28689015
- GPX4: ExTRI2 (2 up, 0 down); PMID 29934307, 15238216
- GRIA2: ExTRI2 (2 up, 0 down); PMID 29422059
- GRIN1: ExTRI2 (12 up, 0 down); PMID 28570942, 16899073, 11566212, 12065635, 10854272, 18384166, 29578035, 16339032 and 1 more
- GRIN2A: ExTRI2 (6 up, 1 down); PMID 10854272, 11677266, 12065635, 27857196, 20585660, 11483655, 12618293, 12932824 and 1 more
- GRIN2B: ExTRI2 (14 up, 1 down); PMID 35907325, 21712388, 27016018, 20569495, 11677266, 29422059, 20660101, 30846840 and 11 more
- GRK2 (G protein-coupled receptor kinase 2): ExTRI2 (3 up, 2 down); PMID 26849467, 11566877, 11278940, 15994317, 16725308, 10567420, 14499340, 12738776
- GSK3B: ExTRI2 (4 up, 0 down); PMID 34506784, 31781099, 25630491, 15334661
- GSN: ExTRI2; PMID 9013885, 10210201
- GTF2I: ExTRI2; PMID 11934902, 26464974
- GYPA (glycophorin A (MNS blood group)): ExTRI2; PMID 7517673
- HACD3: ExTRI2; PMID 16638134
- HAMP: ExTRI2; PMID 26657863
- HAS2: ExTRI2; PMID 25738334
- HBEGF (heparin binding EGF like growth factor): ExTRI2 (3 up, 0 down); PMID 23213380, 17548351, 17069767
- HCK (HCK proto-oncogene, Src family tyrosine kinase): ExTRI2 (3 up, 1 down); PMID 23352142, 8634424, 1572549, 17920628, 31935288, 11007482, 18794796
- HCN4 (hyperpolarization activated cyclic nucleotide gated potassium channel 4): ExTRI2 (2 up, 0 down); PMID 17977941, 16680072
- HDAC3: ExTRI2; PMID 16532030, 30317579, 31430896
- HGF: ExTRI2 (14 up, 0 down); PMID 16407846, 17967179, 11278729, 11934261, 21934211
- HIF1A: ExTRI2 (26 up, 4 down); PMID 38077794, 16638134, 16909104, 33275652, 21897387, 22390300, 15913578, 21335603 and 10 more
- HMGB1: ExTRI2; PMID 26337661
- HMOX1: ExTRI2 (37 up, 0 down); PMID 23290930, 25921464, 18802114, 25077631, 28497199, 29209167, 35453467, 25122478 and 7 more
- HNF1A: ExTRI2; PMID 9812974
- HNF4A: ExTRI2; PMID 22308320
- HNMT: ExTRI2 (5 up, 0 down); PMID 12417259
- HOTAIR: ExTRI2; PMID 25328122
- HRAS (HRas proto-oncogene, GTPase): ExTRI2 (4 up, 0 down); PMID 9227431, 8626602, 8635462, 10048975, 12871370
- HS6ST1 (heparan sulfate 6-O-sulfotransferase 1): ExTRI2; PMID 25035978
- HSD11B1: ExTRI2; PMID 33070362
- HSP90AA1 (heat shock protein 90 alpha family class A member 1): ExTRI2; PMID 21875461
- HSP90AB1 (heat shock protein 90 alpha family class B member 1): ExTRI2 (2 up, 0 down); PMID 37949475
- HSP90B1: ExTRI2; PMID 20926918
- HSPA5: ExTRI2 (3 up, 0 down); PMID 18556704, 15664986, 19097122
- HSPB1: ExTRI2; PMID 23085457, 37938188
- HSPB2 (heat shock protein family B (small) member 2): ExTRI2; PMID 34638339
- HSPG2 (heparan sulfate proteoglycan 2): ExTRI2; PMID 20036247
- IBSP (integrin binding sialoprotein): ExTRI2 (4 up, 0 down); PMID 9973201, 24042587, 16087680
- ICAM1: ExTRI2 (42 up, 0 down); PMID 17012367, 23718910, 17299794, 17017943, 12645577, 11751911, 32337534, 24506791 and 11 more
- ID1: ExTRI2 (8 up, 1 down); PMID 18381431, 20709421, 23308043, 21606196, 24457967, 23948603, 22592211
- IDE: ExTRI2; PMID 25544681
- IDO1: ExTRI2 (4 up, 0 down); PMID 37387273, 30940655, 35752438
- IFI44: ExTRI2; PMID 26747779
- IFNB1 (interferon beta 1): ExTRI2 (3 up, 0 down); PMID 31619538, 21282509, 24526685, 27226571
- IFNGR2 (interferon gamma receptor 2): ExTRI2; PMID 12101239
- IGF1: ExTRI2; PMID 18193094
- IGF1R: ExTRI2 (21 up, 0 down); PMID 11212254, 31690042, 10026153, 14608530, 8940173, 14627343, 12447877, 15753383 and 12 more
- IGF2: ExTRI2; PMID 9780004
- IGF2BP1: ExTRI2; PMID 32876513
- IGFBP1: ExTRI2; PMID 21892205
- IGFBP5: ExTRI2; PMID 22252554
- IGKV5-2: ExTRI2; PMID 20937253
- IL10: ExTRI2 (8 up, 2 down); PMID 30283437, 22653776, 36303229, 35280469, 27188220, 23904162, 33173121, 31781099 and 3 more
- IL17A: ExTRI2 (2 up, 0 down); PMID 24111605, 20194159
- IL18: ExTRI2; PMID 20131228
- IL18BP: ExTRI2; PMID 20131228
- IL1A: ExTRI2 (2 up, 0 down); PMID 10528214
- IL1B: ExTRI2 (5 up, 0 down); PMID 10657625, 21354239, 10924055, 27530912
- IL27: ExTRI2; PMID 29358273
- IL2RA: ExTRI2 (4 up, 0 down); PMID 21961284, 21961283, 27936140
- IL33: ExTRI2 (3 up, 1 down); PMID 34088769, 21220696, 35069853, 26597162
- IL5: ExTRI2; PMID 35069853
- IL6: ExTRI2 (23 up, 0 down); PMID 17716980, 35296653, 16953563, 16571868, 35842459, 20351107, 18062909, 21520052 and 10 more
- ILK: ExTRI2 (4 up, 0 down); PMID 27182643, 21084641, 21860426
- INSR (insulin receptor): ExTRI2 (2 up, 1 down); PMID 29363790, 11696350, 7734771
- IRF3: ExTRI2 (2 up, 0 down); PMID 20351107, 16858407
- IRF4: ExTRI2 (5 up, 0 down); PMID 27819673, 23804646
- ITGAL (integrin subunit alpha L): ExTRI2; PMID 17237371
- ITGB1: ExTRI2 (3 up, 0 down); PMID 23333462, 11250890, 23203064
- ITGB4: ExTRI2; PMID 36329801
